RHEA:80847: N(alpha)-methyl-L-tryptophan + S-adenosyl-L-methionine = N(alpha),N(alpha)-dimethyl-L-tryptophan + S-adenosyl-L-homocysteine + H(+)

Left side:
- N(alpha)-methyl-L-tryptophan [Nα-methyl-L-tryptophan zwitterion]: CHEBI:57283; formula C12H14N2O2, charge 0; SMILES C[NH2+][C@@H](Cc1c[nH]c2ccccc12)C(=O)[O-]
- S-adenosyl-L-methionine [S-adenosyl-L-methionine zwitterion]: CHEBI:59789; formula C15H23N6O5S, charge 1; SMILES C[S+](CC[C@H]([NH3+])C(=O)[O-])C[C@H]1O[C@@H](n2cnc3c(N)ncnc32)[C@H](O)[C@@H]1O
Right side:
- N(alpha),N(alpha)-dimethyl-L-tryptophan [Nα,Nα-dimethyl-L-tryptophan zwitterion]: CHEBI:231710; formula C13H16N2O2, charge 0; SMILES C[NH+](C)[C@@H](Cc1c[nH]c2ccccc12)C(=O)[O-]
- S-adenosyl-L-homocysteine [S-adenosyl-L-homocysteine zwitterion]: CHEBI:57856; formula C14H20N6O5S, charge 0; SMILES Nc1ncnc2c1ncn2[C@@H]1O[C@H](CSCC[C@H]([NH3+])C(=O)[O-])[C@@H](O)[C@H]1O
- H(+) [hydron]: CHEBI:15378; formula H, charge 1; SMILES [H+]
Reaction SMILES (left to right): C[NH2+][C@@H](CC1=CNC2=C1C=CC=C2)C(=O)[O-].C[S+](CC[C@H]([NH3+])C(=O)[O-])C[C@H]1O[C@@H](N2C=NC3=C2N=CN=C3N)[C@H](O)[C@@H]1O>>C[NH+](C)[C@@H](CC1=CNC2=C1C=CC=C2)C(=O)[O-].NC1=NC=NC2=C1N=CN2[C@@H]1O[C@H](CSCC[C@H]([NH3+])C(=O)[O-])[C@@H](O)[C@H]1O.[H+]
Status: approved, chemically balanced.

Enzymes curated in Swiss-Prot (1 proteins, 1 organisms):
- Psilocybe serbica: trpM, L-tryptophan methyltransferase trpM (A0A346RP51; physiological direction left-to-right; experimental; PMID:30098085)

Literature: PMID:30098085
